MNXR116731: reaction in the MetaNetX namespace

Reaction: D-glucose + (20S)-ginsenoside Rg3 = (20S)-ginsenoside Rd + H2O
Mass and charge balanced.

The same reaction in each source database:
- MetaCyc RXN-11139: ginsenoside Rd + H2O => (20S)-ginsenoside Rg3 + D-glucopyranose
- Rhea 38343: (20S)-ginsenoside Rd + H2O = (20S)-ginsenoside Rg3 + D-glucose
- ModelSEED rxn44793: H2O + ginsenoside Rd = D-Glucose + 20(S)-ginsenoside Rg3
